MNXR189436: (R)-pantolactone dehydrogenase (flavin)

Reaction: AH2 (MNXM1105763) + 2-dehydropantolactone (MNXM2064) = (R)-pantolactone (MNXM1966) + A (MNXM35)
Not balanced or not checked.
EC numbers: 1.1.99.27 ((R)-pantolactone dehydrogenase (flavin))

The same reaction in each source database:
- Rhea 21004: (R)-pantolactone + A = 2-dehydropantolactone + AH2
